Organism: Buchnera aphidicola subsp. Baizongia pistaciae (strain Bp)

Sub-pathway: N-acetyl-alpha-D-glucosamine 1-phosphate from alpha-D-glucosamine 6-phosphate (route II)
Step 2 of 2: Bifunctional protein GlmU, gene glmU (bbp_029), UniProt Q89B26, EC 2.7.7.23, 2.3.1.157
  alpha-D-glucosamine 1-phosphate + acetyl-CoA = N-acetyl-alpha-D-glucosamine 1-phosphate + CoA + H(+) [RHEA:13725]
  N-acetyl-alpha-D-glucosamine 1-phosphate + UTP + H(+) = UDP-N-acetyl-alpha-D-glucosamine + diphosphate [RHEA:13509]
  Cofactors: Mg(2+)
  Location: Cytoplasm
  Function: Catalyzes the last two sequential reactions in the de novo biosynthetic pathway for UDP-N-acetylglucosamine (UDP-GlcNAc). The C-terminal domain catalyzes the transfer of acetyl group from acetyl coenzyme A to glucosamine-1-phosphate (GlcN-1-P) to produce N-acetylglucosamine-1-phosphate (GlcNAc-1-P), which is converted into UDP-GlcNAc by the transfer of uridine 5-monophosphate (from uridine 5-triphosphate), a reaction catalyzed by the N-terminal domain.
  Evidence for the pathway: by sequence model

Sub-pathway: UDP-N-acetyl-alpha-D-glucosamine from N-acetyl-alpha-D-glucosamine 1-phosphate
Step 1 of 1: Bifunctional protein GlmU, gene glmU (bbp_029), UniProt Q89B26, EC 2.7.7.23, 2.3.1.157
  alpha-D-glucosamine 1-phosphate + acetyl-CoA = N-acetyl-alpha-D-glucosamine 1-phosphate + CoA + H(+) [RHEA:13725]
  N-acetyl-alpha-D-glucosamine 1-phosphate + UTP + H(+) = UDP-N-acetyl-alpha-D-glucosamine + diphosphate [RHEA:13509]
  Cofactors: Mg(2+)
  Location: Cytoplasm
  Function: Catalyzes the last two sequential reactions in the de novo biosynthetic pathway for UDP-N-acetylglucosamine (UDP-GlcNAc). The C-terminal domain catalyzes the transfer of acetyl group from acetyl coenzyme A to glucosamine-1-phosphate (GlcN-1-P) to produce N-acetylglucosamine-1-phosphate (GlcNAc-1-P), which is converted into UDP-GlcNAc by the transfer of uridine 5-monophosphate (from uridine 5-triphosphate), a reaction catalyzed by the N-terminal domain.
  Evidence for the pathway: by sequence model

Pathway: UDP-N-acetyl-alpha-D-glucosamine biosynthesis (nucleotide-sugar biosynthesis) in Buchnera aphidicola subsp. Baizongia pistaciae (strain Bp).
